References for The Putative Pore-forming Entericidin (ECN) Family (TC 9.B.13)

Bishop, R.E., S.S. Penfold, L.S. Frost, J.V. Holtje, J.H. Weiner (1995). Stationary phase expression of a novel Escherichia coli outer membrane lipoprotein and its relationship with mammalian Apolipoprotein D - implications for the origin of lipocalins. J. Biol. Chem. 270:23097-23103.
Bishop, R.E., B.K. Leskiw, R.S. Hodges, C.M. Kay and J.H. Weiner (1998). The entericidin locus of Escherichia coli and its implications for programmed bacterial cell death. J. Mol. Biol. 280: 583-596.